a 5'-end phospho-guanosine-ribonucleotide-tRNA(His) (cpd42798) in ModelSEED biochemistry

Formed in:
- H2O + ATP + GTP + a 5'-end ribonucleotide-tRNA(His) <=> 2 PPi + AMP + H+ + a 5'-end phospho-guanosine-ribonucleotide-tRNA(His) (rxn53724)
- H2O + a 5'-end triphospho-guanosine-ribonucleotide-tRNA(His) <=> PPi + H+ + a 5'-end phospho-guanosine-ribonucleotide-tRNA(His) (rxn54303)